Caption: Ingenuity pathway analysis of proteins displaying alterations in expression patterns following infliximab treatment in patients deemed to be non-responders. (See Results for response definitions.) A network analysis of the differentially expressed proteins in the non-responder group indicates that, as with the responder network shown in Figure 2, tumour necrosis factor (TNF) is at the centre of the network but the down-regulated proteins are more distal, whereas more proximal proteins such as C-reactive protein (CRP) are up-regulated.
Paper: The effects of infliximab therapy on the serum proteome of rheumatoid arthritis patients. Ravi C Dwivedi, et al. Arthritis Res Ther. 2009;11(2):R32-R32. PMC2688177, F4
Pathway figure: Ingenuity pathway analysis of proteins displaying alterations in expression patterns following infliximab treatment in patients deemed to be non-responders
